RGN (Homo sapiens): relations recorded in Comparative Toxicogenomics Database
This database curates links between chemicals and genes. Its gene-to-gene pairs are inferred by rule, often only because both genes are linked to the same chemical, so the cited papers may not show a direct effect.

RGN has its expression controlled by NOG [PMID 27188386]; PRNP [PMID 29734669].
RGN has its state changed by CXCL8 [PMID 25435355, 28238931]; CYP2C19 [PMID 20443640, 24350712, 27464947]; CYP3A4 [PMID 20443640, 27464947]; CYP3A5 [PMID 20443640, 27464947]; CYP3A7 [PMID 20443640, 27464947]; HSPA1A [PMID 25435355, 31730894].
RGN is affected by 2,2',4,4'-Tetrabromodiphenyl ether [PMID 31675489]; 2,3,7,8-tetrachlorodibenzodioxine [PMID 16497791, 21215274, 21632981, 26238291, 27562557]; 2,4-dibromophenyl 2,4,6-tribromophenyl ether [PMID 31675489]; 3,3',5,5'-tetrabromobisphenol A [PMID 31675489]; 5-Hydroxythalidomide; Aflatoxin B2 alpha [PMID 30157460]; O-methyleugenol [PMID 32234424]; aflatoxin B1 [PMID 19770486, 20106945, 22100608, 27153756, 30157460]; all-trans-retinoic acid [PMID 21934132]; benzo[a]pyrene [PMID 20106945, 21632981, 22316170, 25435355, 26238291, 27901495 and 1 more]; bis(2-ethylhexyl) phthalate [PMID 31163220]; bisphenol A [PMID 31675489]; copper(II) sulfate [PMID 19549813]; cyclosporin A [PMID 20106945, 21865292, 25562108]; decabromodiphenyl ether [PMID 31675489]; diallyl disulfide [PMID 36758788]; dicrotophos [PMID 28302478]; dorsomorphin [PMID 27188386]; entinostat [PMID 26272509, 27188386]; indoxyl sulfate [PMID 29734669]; melatonin [PMID 29734669]; methylmercury chloride [PMID 28001369]; nickel atom [PMID 24768652, 25583101]; paracetamol [PMID 22230336, 26690555, 29067470]; phenylmercury acetate [PMID 27188386].
RGN is affected by pioglitazone [PMID 29734669]; quercetin [PMID 15309432, 21632981]; silicon dioxide [PMID 23806026]; sodium arsenite [PMID 29301061]; testosterone enanthate [PMID 17440010]; triclosan [PMID 30510588]; urethane [PMID 28818685]; valproic acid [PMID 25716160, 29154799, 29501571].